The Metastasis-associated in Colon Cancer protein 1 (MACC1) Family (TC 8.A.240)

Transporter Classification Database family. Class 8: Accessory Factors Involved in Transport; subclass 8.A: Auxiliary transport proteins.

The Metastasis-associated in Colon Cancer protein 1 (MACC1) Family The MACC1 protein acts as a transcription activator for MET and as a key regulator of HGF-MET signaling while promoting cell motility, proliferation and hepatocyte growth factor (HGF)-dependent scattering in vitro and tumor growth and metastasis in vivo (Stein et al. 2009). MACC1 regulates Cu homeostasis mediated by the cytochrome oxidase assembly protein, COX19 (see TC# 8.A.239) (Gao et al. 2024).